Curated chemical-gene interactions, Comparative Toxicogenomics Database
Organism: Sus scrofa

Effects on cell and tissue processes:
- [deoxynivalenol affects sphingosine metabolic process] which affects the abundance of the compound, in Jejunum, Enterocytes, Cell Line (PMID 37257635)

Compound: phytosphingosine (MeSH C012491)
